C1b-C1x:O2b+*-*+C1z:C2b-C1y; C1b-C2x:*-*:C1b+C2c-C1x+C2y; C1y-C1z:*-C1x:C1b+C1z+C2y-C1x+C1z+C1y; C2a-C1x:*-C1y:C2y-C1y; C2b-C1y:*-C1x:C1b+C2c-C1x+C2y; C2y-C1y:*-*:C1x+C1y+C2a-C1x+C1z+C1x
KEGG reaction class RC02058 (atom-type changes at the reaction centre, the different atoms and the matched atoms)

Substrate-product pairs:
  Aphidicol-15-ene / 9alpha-Copalyl diphosphate

Reactions:
  9alpha-Copalyl diphosphate <=> Aphidicol-15-ene (R06315)
